Baker2013 - Cytokine Mediated Inflammation in Rheumatoid Arthritis - Age Dependent (BioModels BIOMD0000000549)

Organism: Homo sapiens
Publication: PMID 23002057
Annotated as: Reactome REACT_75790, GO:0050727, GO:0019221

Baker2013 - Cytokine Mediated Inflammation in Rheumatoid Arthritis - Age Dependant
This model by Baker M. 2013, describes the interaction between pro and anti-inflammatory cytokine signalling in rheumatoid arthritis.
Using two ordinary differential equations, the first model [BIOMD0000000550] analyses bifurcation and describes different pathological states by altering inflammatory regulation parameters.
The second model [BIOMD0000000549] includes the effect that ageing has on pro-inflammatory signalling, allowing for time-dependant properties and disease progression to be observed. The author also describes potential dosing for reversal of the disease state.
This model is described in the article:
Mathematical modelling of cytokine-mediated inflammation in rheumatoid arthritis.
Baker M, Denman-Johnson S, Brook BS, Gaywood I, Owen MR.
Math Med Biol 2013 Dec; 30(4): 311-337
Abstract:
Rheumatoid arthritis (RA) is a chronic inflammatory disease preferentially affecting the joints and leading, if untreated, to progressive joint damage and disability. Cytokines, a group of small inducible proteins, which act as intercellular messengers, are key regulators of the inflammation that characterizes RA. They can be classified into pro-inflammatory and anti-inflammatory groups. Numerous cytokines have been implicated in the regulation of RA with complex up and down regulatory interactions. This paper considers a two-variable model for the interactions between pro-inflammatory and anti-inflammatory cytokines, and demonstrates that mathematical modelling may be used to investigate the involvement of cytokines in the disease process. The model displays a range of possible behaviours, such as bistability and oscillations, which are strongly reminiscent of the behaviour of RA e.g. genetic susceptibility and remitting-relapsing disease. We also show that the dose regimen as well as the dose level are important factors in RA treatments.

Compartments: Synovium (size 1) BTO:0001823

Species
- a: symbol species_1; initial 0.00577668; fixed; CHEBI:67079. Anti-inflammatory cytokine concentration (dimensionless)
- p: symbol species_2; initial 0.0203298; fixed; FMA:84050. Pro-inflammatory cytokine concentration (dimensionless)

Rules and equations
- parameter_2 = parameter_7 + (parameter_8 - parameter_7) * time^2 / (parameter_6^2 + time^2)
- d(species_1)/dt = -species_1 + parameter_4 * species_2^2 / (parameter_3^2 + species_2^2)
- d(species_2)/dt = (-parameter_5) * species_2 + 1 / (1 + species_1^2) * (parameter_1 + parameter_2 * species_2^2 / (1 + species_2^2))

Parameters
parameter_1 (alpha1) = 0.025; parameter_3 (alpha3) = 0.5; parameter_4 (alpha4) = 7; parameter_5 (gamma) = 1.25; parameter_6 (alpha2T) = 15; parameter_7 (alpha2_min) = 1; parameter_8 (alpha2_max) = 50